Toxin GhoT (ghoT, b4559, UniProt P64646)

Organism: Escherichia coli K-12 MG1655
General function: cell death
Specific function: Toxic component of a type V toxin-antitoxin (TA) module. Causes membrane damage when induced by MqsR, slowing cell growth and increasing the formation of dormant persister cells; involved with GhoS, its antitoxin, in reducing cell growth during antibacterial stress (PubMed:24373067). Overexpression causes cell lysis, forming ghost cells; both effects are neutralized by expression of GhoS. Overexpression in the presence of ampicillin increases persister cell formation (persister cells exhibit antibiotic tolerance without genetic change) (PubMed:22941047). Overexpression causes about 90-fold reduction in cellular ATP levels and dissipates the membrane potential (PubMed:24373067).

Gene Ontology:
Function: cell death; cell pole; integral component of membrane; membrane; plasma membrane